# kunzeaol synthase
EC 4.2.3.143
Class: Lyases > Carbon-oxygen lyases > Acting on phosphates
Systematic name: (2E,6E)-farnesyl-diphosphate diphosphate-lyase (kunzeaol-forming)
Also called: TgTPS2 (gene name)

Reaction
* (2E,6E)-farnesyl diphosphate + H2O = kunzeaol + diphosphate

Reactions in KEGG
* trans,trans-Farnesyl diphosphate + H2O <=> Kunzeaol + Diphosphate (R10493)

Substrates
* (2E,6E)-farnesyl diphosphate; H2O

Products
* kunzeaol; diphosphate

Comment
* Isolated from the root of the plant Thapsia garganica. The enzyme also produces germacrene D, bicyclogermacrene and traces of other sesquiterpenoids. See EC 4.2.3.77, (+)-germacrene D synthase and EC 4.2.3.100, bicyclogermacrene synthase.

Orthologs
* kunzeaol synthase (TPS2, K21986)

History
* EC 4.2.3.143 created 2013

References
* Pickel B et al. Identification and characterization of a kunzeaol synthase from Thapsia garganica: implications for the biosynthesis of the pharmaceutical thapsigargin. Biochem J 448:261-71 (2012) PMID:22938155
